Thromboxane A2
Rattus norvegicus, Comparative Toxicogenomics Database, MeSH D013928

Interactions in context:
- AG 1879 inhibits the reaction [ITGA6 protein results in increased abundance of Thromboxane A2] (PMID 36731809)
- emodin-8-O-beta-D-glucoside inhibits the reaction [ITGA6 protein results in increased abundance of Thromboxane A2] (PMID 36731809)
- ITGA6 protein results in increased abundance of Thromboxane A2 (PMID 36731809)

Effects on cell and tissue processes:
- Thromboxane A2 affects vasoconstriction, in Blood Vessels (PMID 2790215)
